Phosphoglycerolipid metabolism in Synechococcus elongatus PCC 7942
Subsystem of iJB785, a genome-scale metabolic model of Synechococcus elongatus PCC 7942. It holds 22 reactions and 8 genes.

- Glycerol 3-phosphate + NADP+ ⇌ Dihydroxyacetone phosphate + H+ + NADPH in the cytosol. Glycerol-3-phosphate dehydrogenase (NADP) (EC 1.1.1.94), encoded by SYNPCC7942_RS12805.
- Glycerol 3-phosphate + Palmitoyl-ACP (n-C16:0ACP) → 1-hexadecanoyl-sn-glycerol 3-phosphate + Acyl carrier protein in the cytosol. Glycerol-3-phosphate acyltransferase (C16:0) (EC 2.3.1.15), encoded by SYNPCC7942_RS10435 and SYNPCC7942_RS07440.
- 1-hexadecanoyl-sn-glycerol 3-phosphate + Palmitoyl-ACP (n-C16:0ACP) → Acyl carrier protein + 1,2-dihexadecanoyl-sn-glycerol 3-phosphate in the cytosol. 1-hexadecanoyl-sn-glycerol 3-phosphate O-acyltransferase (n-C16:0) (EC 2.3.1.51), encoded by SYNPCC7942_RS07455.
- H2O + 1,2-dihexadecanoyl-sn-glycerol 3-phosphate → 1,2-Diacyl-sn-glycerol (dihexadecanoyl, n-C16:0) + Phosphate in the cytosol. Phosphatidate phosphatase (n-C16:0) (EC 3.1.3.4), encoded by SYNPCC7942_RS04020.
- 1,2-Diacyl-sn-glycerol (dihexadecanoyl, n-C16:0) + ATP → ADP + H+ + 1,2-dihexadecanoyl-sn-glycerol 3-phosphate in the cytosol. Diacylglycerol kinase (n-C16:0) (EC 2.7.1.107), encoded by SYNPCC7942_RS02045.
- Glycerol 3-phosphate + Cis-hexadec-9-enoyl-[acyl-carrier protein] (n-C16:1) → 1-hexadec-9-enoyl-sn-glycerol 3-phosphate + Acyl carrier protein in the cytosol. Glycerol-3-phosphate acyltransferase (C16:1) (EC 2.3.1.15), encoded by SYNPCC7942_RS10435 and SYNPCC7942_RS07440.
- 1-hexadec-9-enoyl-sn-glycerol 3-phosphate + Palmitoyl-ACP (n-C16:0ACP) → Acyl carrier protein + 1-9-Hexadecenoyl-2-Hexadecanoyl-sn-glycerol-3-phosphate in the cytosol. 1-9-Hexadecenoyl-sn-glycerol-3-phosphate O-acyltransferase (16:0) (ACP Substrate), encoded by SYNPCC7942_RS07455.
- H2O + 1-9-Hexadecenoyl-2-Hexadecanoyl-sn-glycerol-3-phosphate → 1,2-Diacyl-sn-glycerol(16:1(9Z)/16:0) + Phosphate in the cytosol. Phosphatidate phosphatase(16:1(9Z)/16:0), encoded by SYNPCC7942_RS04020.
- 1,2-Diacyl-sn-glycerol(16:1(9Z)/16:0) + ATP → ADP + H+ + 1-9-Hexadecenoyl-2-Hexadecanoyl-sn-glycerol-3-phosphate in the cytosol. Diacylglycerol kinase(16:1(9Z)/16:0), encoded by SYNPCC7942_RS02045.
- 1-hexadec-9-enoyl-sn-glycerol 3-phosphate + Cis-hexadec-9-enoyl-[acyl-carrier protein] (n-C16:1) → Acyl carrier protein + 1,2-dihexadec-9-enoyl-sn-glycerol 3-phosphate in the cytosol. 1-hexadec-7-enoyl-sn-glycerol 3-phosphate O-acyltransferase (n-C16:1) (EC 2.3.1.51), encoded by SYNPCC7942_RS07455.
- H2O + 1,2-dihexadec-9-enoyl-sn-glycerol 3-phosphate → 1,2-Diacyl-sn-glycerol (dihexadec-9-enoyl, n-C16:1) + Phosphate in the cytosol. Phosphatidate phosphatase (n-C16:1), encoded by SYNPCC7942_RS04020.
- 1,2-Diacyl-sn-glycerol (dihexadec-9-enoyl, n-C16:1) + ATP → ADP + H+ + 1,2-dihexadec-9-enoyl-sn-glycerol 3-phosphate in the cytosol. Diacylglycerol kinase (n-C16:1), encoded by SYNPCC7942_RS02045.
- Glycerol 3-phosphate + Cis-octadec-9-enoyl-[acyl-carrier protein] ((9Z)-n-C18:1) → 1-octadec-9-enoyl-sn-glycerol 3-phosphate + Acyl carrier protein in the cytosol. Glycerol-3-phosphate: acyl-ACP acyltransferase (18:1(9Z)), encoded by SYNPCC7942_RS10435 and SYNPCC7942_RS07440.
- 1-octadec-9-enoyl-sn-glycerol 3-phosphate + Cis-hexadec-9-enoyl-[acyl-carrier protein] (n-C16:1) → Acyl carrier protein + 1-(9Z)-octadecenoyl,2-(9Z)-hexadecenoyl-sn-glycerol 3-phosphate in the cytosol. 1-9-Octadecenoyl-sn-glycerol-3-phosphate O-acyltransferase (16:1(9Z)) (ACP Substrate), encoded by SYNPCC7942_RS07455.
- H2O + 1-(9Z)-octadecenoyl,2-(9Z)-hexadecenoyl-sn-glycerol 3-phosphate → 1,2-Diacyl-sn-glycerol (1-(9Z)-octadecenoyl,2-(9Z)-hexadecenoyl, 18:1(9Z)/16:1(9Z)) + Phosphate in the cytosol. Phosphatidate phosphatase(18:1(9Z)/16:1(9Z)), encoded by SYNPCC7942_RS04020.
- 1,2-Diacyl-sn-glycerol (1-(9Z)-octadecenoyl,2-(9Z)-hexadecenoyl, 18:1(9Z)/16:1(9Z)) + ATP → ADP + H+ + 1-(9Z)-octadecenoyl,2-(9Z)-hexadecenoyl-sn-glycerol 3-phosphate in the cytosol. Diacylglycerol kinase(18:1(9Z)/16:1(9Z)), encoded by SYNPCC7942_RS02045.
- 1-octadec-9-enoyl-sn-glycerol 3-phosphate + Palmitoyl-ACP (n-C16:0ACP) → Acyl carrier protein + 1-(9Z)-octadecenoyl,2-hexadecanoyl-sn-glycerol 3-phosphate in the cytosol. 1-9-Octadecenoyl-sn-glycerol-3-phosphate O-acyltransferase (16:0) (ACP Substrate), encoded by SYNPCC7942_RS07455.
- CTP + H+ + 1-(9Z)-octadecenoyl,2-hexadecanoyl-sn-glycerol 3-phosphate → CDP-1-(11Z)-octadecenoyl,2-hexadecanoyl-sn-glycerol + Diphosphate in the cytosol. CDP-diacylglycerol synthase (18:1(9Z)/16:0), encoded by SYNPCC7942_RS02010.
- CDP-1-(11Z)-octadecenoyl,2-hexadecanoyl-sn-glycerol + Glycerol 3-phosphate → CMP + H+ + Phosphatidylglycerophosphate (1-(9Z)-octadecenoyl,2-hexadecanoyl, 18:1(9Z)/16:0) in the cytosol. Phosphatidylglycerol phosphate synthetase (18:1(9Z)/16:0), encoded by SYNPCC7942_RS09260.
- H2O + Phosphatidylglycerophosphate (1-(9Z)-octadecenoyl,2-hexadecanoyl, 18:1(9Z)/16:0) → Phosphatidylglycerol (1-(9Z)-octadecenoyl,2-hexadecanoyl, 18:1(9Z)/16:0) + Phosphate in the cytosol. Phosphatidylglycerol phosphate phosphatase (18:1(9Z)/16:0), no gene assigned.
- H2O + 1-(9Z)-octadecenoyl,2-hexadecanoyl-sn-glycerol 3-phosphate → 1,2-Diacyl-sn-glycerol (1-(9Z)-octadecenoyl,2-hexadecanoyl, 18:1(9Z)/16:0) + Phosphate in the cytosol. Phosphatidate phosphatase(18:1(9Z)/16:0), encoded by SYNPCC7942_RS04020.
- 1,2-Diacyl-sn-glycerol (1-(9Z)-octadecenoyl,2-hexadecanoyl, 18:1(9Z)/16:0) + ATP → ADP + H+ + 1-(9Z)-octadecenoyl,2-hexadecanoyl-sn-glycerol 3-phosphate in the cytosol. Diacylglycerol kinase(18:1(9Z)/16:0), encoded by SYNPCC7942_RS02045.